# Malonyl-CoA decarboxylase
Class: enzyme
Family: Decarboxylases
Genes: human MLYCD; mouse Mlycd; rat Mlycd

Ligands:
- compound 10h [PMID: 20832306] (inhibitor, inhibition; pIC50 9.3; human; PMID 20832306)